GRX6 (SGD:S000002168)
GO-CAM causal activity model. Organism: Saccharomyces cerevisiae S288C.

Annotated activities:
- GRX6 has 2 iron, 2 sulfur cluster binding [direct assay: PMID 18171082]
- GRX6 has glutathione-disulfide reductase (NADPH) activity [mutant phenotype: PMID 18400945]
- GRX6 has iron ion binding [direct assay: PMID 18503006]
- GRX6 acts in cellular response to oxidative stress [genetic interaction: PMID 18400945]
Other statements:
- GRX6 (located in Golgi apparatus) [direct assay: PMID 18503006]
- GRX6 (located in Golgi lumen) [direct assay: PMID 18400945]
- GRX6 (located in cis-Golgi network) [direct assay: PMID 18400945]
- GRX6 (located in endoplasmic reticulum membrane) [direct assay: PMID 18503006]
- GRX6 (located in fungal-type vacuole) [high throughput direct assay: PMID 14562095]
- GRX6 (located in membrane) [direct assay: PMID 18503006]
- glutathione-disulfide reductase (NADPH) activity